Pathway figure: Cholesterol metabolism and transport pathway of the liver after PFUnA treatment in vivo
Paper: Perfluoroundecanoic Acid Inhibits Liver Cell Development
in Pubertal Male Rats via Inducing Oxidative Stress. Zengqiang Li, et al. ACS Omega. 2025 Oct 15;10(42). PMC12573167, F7
Candidate Homo sapiens genes, from OCR of the figure and alias matching: AGA, CETP, LPL, TSPO, NPC2, APP

Caption: Cholesterol metabolism and transport pathway of the liver after PFUnA treatment in vivo. Upregulated (red) and downregulated (blue) genes in Groups D and A are compared
